MNXR123450: kaempferol 3-rhamnoside 7-rhamnosyltransferase

Reaction: UDP (MNXM1102128) + kaempferol 3,7-di-O-alpha-L-rhamnoside (MNXM726356) = UDP-beta-L-rhamnose (MNXM1104675) + kaempferol 3-O-alpha-L-rhamnoside (MNXM735524)
Mass and charge balanced.
Compounds:
- UDP (MNXM1102128; chebi:58223), C9H11N2O12P2, charge -3, SMILES O=C1C=CN([C@@H]2O[C@H](COP(=O)([O-])OP(=O)([O-])[O-])[C@@H](O)[C@H]2O)C(=O)N1
- kaempferol 3,7-di-O-alpha-L-rhamnoside (MNXM726356; chebi:68883), C27H30O14, charge 0, SMILES C[C@@H]1O[C@@H](OC2=CC(O)=C3C(=O)C(O[C@@H]4O[C@@H](C)[C@H](O)[C@@H](O)[C@H]4O)=C(C4=CC=C(O)C=C4)OC3=C2)[C@H](O)[C@H](O)[C@H]1O
- UDP-beta-L-rhamnose (MNXM1104675; chebi:83836), C15H22N2O16P2, charge -2, SMILES C[C@@H]1O[C@H](OP(=O)([O-])OP(=O)([O-])OC[C@H]2O[C@@H](N3C=CC(=O)NC3=O)[C@H](O)[C@@H]2O)[C@H](O)[C@H](O)[C@H]1O
- kaempferol 3-O-alpha-L-rhamnoside (MNXM735524; chebi:144433), C21H19O10, charge -1, SMILES C[C@@H]1O[C@@H](OC2=C(C3=CC=C(O)C=C3)OC3=C(C2=O)C(O)=CC([O-])=C3)[C@H](O)[C@H](O)[C@H]1O
EC numbers: 2.4.1

The same reaction in each source database:
- MetaCyc RXN1F-475 (kaempferol 3-rhamnoside 7-rhamnosyltransferase): UDP-beta-L-rhamnose + kaempferol-3-O-alpha-L-rhamnopyranoside => kaempferol-3,7-bis-O-alpha-L-rhamnoside + UDP
- ModelSEED rxn31011 (RXN1F-475; kaempferol 3-rhamnoside 7-rhamnosyltransferase; reac_1205): H+ + UDP-L-rhamnose + kaempferol-3-O-rhamnopyranoside = UDP + kaempferol-3-O-rhamnopyranoside-7-O-rhamnopyranoside
